Reaction: Acetyl-CoA + D-Alanine <-> Coenzyme A + N-Acetyl-D-alanine (SABIO-RK)

Saccharomyces cerevisiae: D-amino-acid N-acetyltransferase (EC 2.3.1.36), HPA3 (P39979). Source: D-amino acid N-acetyltransferase of Saccharomyces cerevisiae: a close homologue of histone acetyltransferase Hpa2p acting exclusively on free D-amino acids (PMID 15375647).
  - D-Alanine + Acetyl-CoA => Coenzyme A + N-Acetyl-D-alanine; rate law Ordered Bi Bi; recombinant; pH 8, 37 °C; concentration(Acetyl-CoA) 0.0004 M, Km(D-Alanine) 0.054 M, Vmax 3e-07 mol/s